Pathway: oxidative phosphorylation
Organism: Gallus gallus (Chicken)

Class: Energy metabolism

Member: Cytochrome c oxidase subunit 1, gene MT-CO1, UniProt P18943, EC 7.1.1.9
  4 Fe(II)-[cytochrome c] + O2 + 8 H(+)(in) => 4 Fe(III)-[cytochrome c] + 2 H2O + 4 H(+)(out) [RHEA:11436]
  Cofactors: heme, Cu cation
  Location: Mitochondrion inner membrane; Multi-pass membrane protein
  Function: Component of the cytochrome c oxidase, the last enzyme in the mitochondrial electron transport chain which drives oxidative phosphorylation. The respiratory chain contains 3 multisubunit complexes succinate dehydrogenase (complex II, CII), ubiquinol-cytochrome c oxidoreductase (cytochrome b-c1 complex, complex III, CIII) and cytochrome c oxidase (complex IV, CIV), that cooperate to transfer electrons derived from NADH and succinate to molecular oxygen, creating an electrochemical gradient over the inner membrane that drives transmembrane transport and the ATP synthase. Cytochrome c oxidase is the component of the respiratory chain that catalyzes the reduction of oxygen to water. Electrons originating from reduced cytochrome c in the intermembrane space (IMS) are transferred via the dinuclear copper A center (CU(A)) of subunit 2 and heme A of subunit 1 to the active site in subunit 1, a binuclear center (BNC) formed by heme A3 and copper B (CU(B)). The BNC reduces molecular oxygen to 2 water molecules using 4 electrons from cytochrome c in the IMS and 4 protons from the mitochondrial matrix.
  Evidence for the pathway: by similarity
